purine/pyrimidine-nucleoside phosphorylase
KEGG ortholog K09913
Symbol: ppnP
EC: 2.4.2.1, 2.4.2.2

[Reactions catalysed]
Adenosine + Orthophosphate <=> Adenine + alpha-D-Ribose 1-phosphate (R01561)
Thymidine + Orthophosphate <=> Thymine + 2-Deoxy-D-ribose 1-phosphate (R01570)
Inosine + Orthophosphate <=> Hypoxanthine + alpha-D-Ribose 1-phosphate (R01863)
Uridine + Orthophosphate <=> Uracil + alpha-D-Ribose 1-phosphate (R01876)
Guanosine + Orthophosphate <=> Guanine + alpha-D-Ribose 1-phosphate (R02147)
Cytidine + Orthophosphate <=> Cytosine + alpha-D-Ribose 1-phosphate (R02296)
Xanthosine + Orthophosphate <=> Xanthine + alpha-D-Ribose 1-phosphate (R02297)

[Pathways]
Purine metabolism (map00230)
Pyrimidine metabolism (map00240)
Metabolic pathways (map01100)
Biosynthesis of secondary metabolites (map01110)
Nucleotide metabolism (map01232)

[Modules]
Adenine ribonucleotide degradation, AMP => Urate (M00958)
Guanine ribonucleotide degradation, GMP => Urate (M00959)

[Functional classification]
Enzymes > 2. Transferases > 2.4  Glycosyltransferases > 2.4.2  Pentosyltransferases > 2.4.2.1  purine-nucleoside phosphorylase
Enzymes > 2. Transferases > 2.4  Glycosyltransferases > 2.4.2  Pentosyltransferases > 2.4.2.2  pyrimidine-nucleoside phosphorylase

[Genes in model organisms]
Escherichia coli K-12 MG1655: ppnP
Pseudomonas aeruginosa PAO1: PA1574

[Cross-references]
COG: COG3123
GO: 0004731 0016154

[References]
Sevin DC et al. Nontargeted in vitro metabolomics for high-throughput identification of novel enzymes in Escherichia coli. Nat Methods 14:187-194 (2017) doi:10.1038/nmeth.4103
